MNXR139545: zeinoxanthin,[reduced NADPH---hemoprotein reductase]:oxygen oxidoreductase (3-hydroxylating)

Reaction: lutein (MNXM1371524) + [Oxidized NADPH---hemoprotein reductase] (MNXM729103) + H2O (WATER) = [Reduced NADPH---hemoprotein reductase] (MNXM728239) + O2 (MNXM735438) + zeinoxanthin (MNXM739741)
Not balanced or not checked.
EC numbers: 1.14.14.158 (carotene epsilon-hydroxylase)

The same reaction in each source database:
- KEGG R07531 (zeinoxanthin,[reduced NADPH---hemoprotein reductase]:oxygen oxidoreductase (3-hydroxylating)): Zeinoxanthin + [Reduced NADPH---hemoprotein reductase] + Oxygen <=> Lutein + [Oxidized NADPH---hemoprotein reductase] + H2O
